Kairosan
KEGG drug D10036

Properties
Component: Peony root, Bupleurum root, Amyda carapace, Immature orange, Glycyrrhiza, Poria sclerotium, Ginger

Efficacy
Analgesic, Antipruritic

Classification
Risk category of Japanese OTC drugs > Second-class OTC drugs > TCM formulas > Kairosan
Traditional Chinese Medicine in Japan > Formulas > Formulas for Qi > Formulas for regulating Qi
Traditional Chinese Medicine in Japan > Formulas > Other formulas > Formulas for relieving strains and pains

Cross-references
PubChem: 135626756
